Type: small molecule
Organism: Homo sapiens

Curated causal relations that act on it:
1. DCTPP1 (dCTP pyrophosphatase 1) increases the expression of [this small molecule] by chemical modification.
  Evidence (PMID 31377845; Rattus norvegicus): Our data indicate that DCTPP1 is crucially involved in the provision of dCMP for thymidylate biosynthesis, introducing a new player in the regulation of pyrimidine dNTP levels and the maintenance of genomic integrity

Regulated entity: dCMP 3'-end residue
Identifier: CHEBI:53119